Complex: Interleukin-23
Organism: Homo sapiens
Source: CORUM
Cell line: HEK293T cells
Purification: coimmunoprecipitation
Reference: PMID 11114383
IL23A (p19) interacts with the p40 subunit of IL-12 (IL12B) to form the heterodimeric cytokine IL-23.
Synonyms: IL-23; IL-23 cytokine; IL12B-IL23A complex; p19p40 complex
Functions: immune response; cell surface receptor signaling pathway via JAK-STAT; cytokine-mediated signaling pathway; type II interferon production; interleukin-23-mediated signaling pathway; receptor ligand activity; memory T cell proliferation

Subunits (2):
- IL12B (interleukin 12B): Interleukin-12 subunit beta
- IL23A (interleukin 23 subunit alpha): Interleukin-23 subunit alpha
